Pathway figure: Immunometabolic Roles of Various Fatty Acids in Macrophages and Lymphocytes
Paper: The Immunometabolic Roles of Various Fatty Acids in Macrophages and Lymphocytes. Jose Cesar Rosa Neto, et al. Int J Mol Sci. 2021 Aug;22(16):8460. PMC8395092, F2
Possible Homo sapiens genes, matched automatically to the figure's text: BCR, CD28, APC, CD80, CD86, CD4

Caption: B and T cell activation and metabolism. (A) B cells (plasma cells) are activated by a T cell via BCR. Transcription of GLUT-1 is increased and favors glucose uptake and aerobic glycolysis. The pentose phosphate pathway (PPP) is required for redox balance and nucleotide synthesis whereas pyruvate and αKG go to the TCA cycle. Citrate excess is redirected to lipid synthesis. CD28 activation is required for long-lived plasma cells by stimulating growth and proliferation. (B) T cell activation occurs via APCs, in which MHC I or II binds to TCR and the co-stimulatory CD28. Drp-1 regulates mitochondrial fission playing an important role in metabolic reprogramming, proliferation, and migration in activated T cells. Glycolysis is upregulated and most of the pyruvate is excreted from the cell as lactate. Citrate from the TCA cycle is used for lipid synthesis. The PPP is important for generating NADPH and nucleotide synthesis. Abbreviations: CD: cluster of differentiation; TCA: tricarboxylic acid cycle; G6P: glucose-6-phosphate; GLUT-1: glucose transporter; Drp-1: dynamin related protein-1; TCR: T cell receptor; MHC: major histocompatibility complex; APC: antigen presenting cell; ACC: acetyl-CoA carboxylase. Created with biorender.com.
